3-amino-5-[(4-hydroxyphenyl)methyl]-4,4-dimethyl-2-pyrrolidin-2-one (cpd38968) in ModelSEED biochemistry

formula C13H19N2O2, charge 1; SMILES CC1(C)C(Cc2ccc(O)cc2)NC(=O)C1[NH3+]; InChIKey MCRWIHVHOLDIFL-UHFFFAOYSA-O

Synonyms: 3-amino-5-[(p-hydroxyphenyl)methyl]-4,4-dimethyl-2-pyrrolidin-2-one; 5-(4-hydroxybenzyl)-4,4-dimethyl-2-oxopyrrolidin-3-aminium; 5-[(4-hydroxyphenyl)methyl]-4,4-dimethyl-2-oxopyrrolidin-3-aminium; AHDP

MetaCyc CPD-22870; ChEBI 150863

Formed in:
- H2O + [mycofactocin precursor peptide]-C-terminal glycyl-N-{5-[(4-hydroxyphenyl)methyl]-4,4-dimethyl-2-oxopyrrolidin-3-yl}acetamide <=> 3-amino-5-[(4-hydroxyphenyl)methyl]-4,4-dimethyl-2-pyrrolidin-2-one + [mycofactocin precursor peptide]-C-terminal glycine (rxn55878)
- H2O + C-terminal glycyl-N-{5-[(4-hydroxyphenyl)methyl]-4,4-dimethyl-2-oxopyrrolidin-3-yl}acetamide residue <=> N-Alkylglycine + 3-amino-5-[(4-hydroxyphenyl)methyl]-4,4-dimethyl-2-pyrrolidin-2-one (rxn60576)
Consumed in:
- H2O + O2 + 3-amino-5-[(4-hydroxyphenyl)methyl]-4,4-dimethyl-2-pyrrolidin-2-one => NH3 + H2O2 + pre-mycofactocin (rxn55879)
- O2 + 3-amino-5-[(4-hydroxyphenyl)methyl]-4,4-dimethyl-2-pyrrolidin-2-one => H2O2 + H+ + 5-[(4-hydroxyphenyl)methyl]-3-imino-4,4-dimethylpyrrolidin-2-one (rxn55880)